MNXR132250: subtilisin

Reaction: N-Acetyl-4-acetamido-L-phenylalanine (MNXM168431) + methanol (MNXM729799) = N-Acetyl-4-acetamido-L-phenylalanine methyl ester (MNXM168432) + H2O (WATER)
Not balanced or not checked.
EC numbers: 3.4.21.62 (subtilisin)

The same reaction in each source database:
- SABIO-RK 13699: H2O + N-Acetyl-4-acetamido-L-phenylalanine methyl ester = Methanol + N-Acetyl-4-acetamido-L-phenylalanine
